# yfmTS

Organism: Bacillus subtilis 168
Source: DBTBS 4.1

Genes
Genes Synonyms Direction Genome position Function COG ID
yfmT
+ 807091..808548 COG1012C
yfmS
+ 808562..809422 COG0840NT

Operon evidence: Northern blotting (2.4 kb transcript)
Reference: Serizawa M, et al. (2004), Yamamoto H, et al. (1997), BSORF

Promoters

Binding factor Regulation Location Absolute position Binding seq.(cis-element) Experimental evidence
SigD Promoter ND 807027..807081 TGAACCGATAGAAAAAATAGATTCGCCCATATTTTGATTTGCGGTTATAAAGGAG Serizawa M, et al. (2004): AR NB

Terminator

Terminator sequence Absolute position Position from stop codon Free energy [kcal/mol] Downstream of
TAAGAGACCGGGGACAAACATCCCCGGTCTTTTTCTTATCCTGC
     >>>>>>>>>      <<<<<<<<<
809425..809448
3..26
-19.6
yfmS
